Candidate Homo sapiens genes, from OCR of the figure and alias matching: MBTPS1, TGFB1, TGFB2, TGFB3, S1PR2, S1PR1, SPHK1, SPHK2, SGPL1

Caption: Agents that mediate an antifibrotic action in the liver via regulation of sphingosine-1-phosphate signaling pathway in hepatic stellate cells (HSCs). Hepatic stellate cells play a major role in liver fibrosis by triggering the progression of the disease. During the process of liver fibrosis, quiescent stellate cells are activated by several molecules like TGF-β or PDGF-β to transform in activated cells, which produce extracellular matrix proteins, such as collagen or α-SMA. S1P is involved in these processes primarily via S1P formation by SphK1 and subsequently via S1P receptors (S1P1, S1P2, and S1P3). Several molecules that play an inhibitory action on the sphingolipid pathway are shown. Most of these inhibitors can be used as a therapy in fibrosis disease because of its beneficial effects.
Paper: Sphingosine 1-Phosphate Signaling as a Target in Hepatic Fibrosis Therapy. Bárbara González-Fernández, et al. Front Pharmacol. 2017;8:579. PMC5574909, F2
Pathway figure: Agents that mediate an antifibrotic action in the liver via regulation of sphingosine-1-phosphate signaling pathway in hepatic stellate cells (HSCs)
